Possible Homo sapiens genes, matched automatically to the figure's text: TGFB3, WNT4, WNT1, WNT3, WNT16, CLTB, TGFB1, TGFB2, WNT5A, WNT2B, WNT9A, WNT9B, WNT11, WNT5B, WNT3A, WNT6, WNT2, CLTC, CLTA, WNT8A, WNT8B, WNT10B, WNT7B, WNT10A, WNT7A

Caption: Schematic summary of events presumably occurring in the early symbiosis of reef-building corals and alga, based on the transcriptome data of D-corals. Red arrows indicate up-regulated genes, and blue arrow indicate down-regulated genes with with increasing algal symbiont. The metabolic pathway and signaling pathway influenced by the presence of algal symbionts are represented by thin black arrows and dashed arrows, respectively.
Paper: Transcriptomic changes with increasing algal symbiont reveal the detailed process underlying establishment of coral-algal symbiosis. Ikuko Yuyama, et al. Sci Rep. 2018;8:16802. PMC6235891, F4
Pathway figure: Early symbiosis of reef-building corals and alga
